MNXR201931: reaction in the MetaNetX namespace

Reaction: UTP [side 1] + dGTP [side 2] = UTP [side 2] + dGTP [side 1]
Mass and charge balanced. Transport between compartments.
Compounds:
- UTP (MNXM1101474; chebi:46398), C9H11N2O15P3, charge -4, SMILES O=C1C=CN([C@@H]2O[C@H](COP(=O)([O-])OP(=O)([O-])OP(=O)([O-])[O-])[C@@H](O)[C@H]2O)C(=O)N1
- dGTP (MNXM344; chebi:61429), C10H12N5O13P3, charge -4, SMILES NC1=NC2=C(N=CN2[C@H]2C[C@H](O)[C@@H](COP(=O)([O-])OP(=O)([O-])OP(=O)([O-])[O-])O2)C(=O)N1

The same reaction in each source database:
- Rhea 73559: dGTP(out) + UTP(in) = dGTP(in) + UTP(out)
